Reaction: trans-Zeatin riboside triphosphate + H2O <=> trans-Zeatin riboside diphosphate + Orthophosphate
KEGG reaction R08063

## Equation
trans-Zeatin riboside triphosphate + H2O <=> trans-Zeatin riboside diphosphate + Orthophosphate

## Compounds
- H2O (C00001, H2O)
- Orthophosphate (C00009, H3PO4)
- trans-Zeatin riboside triphosphate (C16428, C15H24N5O14P3)
- trans-Zeatin riboside diphosphate (C16429, C15H23N5O11P2)

## Substrate-product pairs
- trans-Zeatin riboside triphosphate / trans-Zeatin riboside diphosphate (RC00002)

## Pathways
- Zeatin biosynthesis (map00908)
- Metabolic pathways (map01100)
- Biosynthesis of secondary metabolites (map01110)
